Relations of Homo sapiens HBA2 in Comparative Toxicogenomics Database, through Pathway Commons
Gene-to-gene relations here were derived automatically, often by joining two papers through a shared chemical. They need not mean that one gene acts on the other.

HBA2 controls expression of CD40 [PMID 21169129]; CD80 [PMID 21169129]; CD86 [PMID 21169129]; FCER2 [PMID 21169129].
HBA2 has its expression controlled by TP53 [PMID 15016801].
HBA2 has its state changed by ABCG2 [PMID 23896426, 37660740]; ATOX1 [PMID 23896426, 32278528]; ATP7A [PMID 11350187, 14985339, 15467011, 15923132, 21336677, 23345593 and 5 more]; ATP7B [PMID 16549536, 23896426, 24368744, 24522273, 32278528]; B2M [PMID 16841247]; CA1 [PMID 23720494, 23896426]; CLDN3 [PMID 23053666, 23896426]; CLDN4 [PMID 23053666, 23896426]; CP [PMID 20801540]; CYP2B6 [PMID 27839851, 32278787]; EGF [PMID 1502195, 23896426]; ESR1 [PMID 23896426, 31689473]; FLOT1 [PMID 22669515, 25895662]; FLOT2 [PMID 22669515, 25895662]; FTH1; FTL [PMID 16822677]; FTMT [PMID 21616139]; FXN [PMID 16120311]; GCLC [PMID 23896426]; HAMP [PMID 16460831, 16648237]; HFE [PMID 10085150, 12393473, 16823846, 16841247, 16877869, 17047092 and 2 more]; HMOX1 [PMID 15602829, 19136476]; HSPA1B [PMID 16513158, 23896426]; IFNA1 [PMID 16005709, 23896426]; IFNA13 [PMID 16005709, 23896426].
HBA2 has its state changed by IFNG [PMID 19306086, 23896426]; IL1A [PMID 1502195, 9278552, 23896426]; IL1B [PMID 1502195, 23896426]; IL6 [PMID 16513158, 20471814, 21333594, 23896426]; LEP [PMID 10965932, 23896426]; MCOLN1 [PMID 20864526, 23896426]; MIR182 [PMID 22045813, 23896426]; MIR183 [PMID 22045813, 23896426]; MIR96 [PMID 22045813, 23896426]; MT1A [PMID 22995156, 23896426]; MT2A [PMID 20303360, 21328412, 23896426]; MTHFR [PMID 23896426, 24583748]; NBDY [PMID 23720494, 23896426]; NGB [PMID 19154338, 23896426]; PPCDC [PMID 23720494, 23896426]; PSEN1 [PMID 21239495, 23896426]; SCO1 [PMID 21563821, 23896426]; SCO2 [PMID 21563821, 23345593, 23896426]; SELENBP1 [PMID 23720494, 23896426]; SLC11A2 [PMID 12220667, 12388109, 16039939, 16841247, 19306086, 22562489 and 5 more]; SLC30A1 [PMID 18615482, 23896426]; SLC30A2 [PMID 17065149, 17126599, 17349999, 19494234, 19496757, 23896426]; SLC30A3 [PMID 17349999, 23896426]; SLC30A5 [PMID 17234632, 23896426]; SLC30A8 [PMID 16984975, 23896426].
HBA2 has its state changed by SLC31A1 [PMID 23896426, 25594011, 32278528]; SLC31A2 [PMID 23896426, 24522273]; SLC39A1 [PMID 11301334, 12888280, 14525987, 15322118, 17126599, 23896426 and 1 more]; SLC39A14 [PMID 23896426, 28904291]; SLC39A4 [PMID 12801924, 14709598, 15322118, 17126599, 17202136, 23896426]; SLC39A6 [PMID 12839489, 17126599, 18272141, 23896426]; SLC39A8 [PMID 18390834, 22345571, 22898811, 23896426, 26102734, 34822840]; SLC47A1 [PMID 23896426, 27871888]; SLC47A2 [PMID 23896426, 27871888]; SLC8A1 [PMID 10329968, 23896426]; SMIM1 [PMID 23720494, 23896426]; SOD1 [PMID 16272461]; SOD2 [PMID 18760346]; TF [PMID 2308257, 8782865, 11335103, 16988841]; TFRC [PMID 17091493, 17101452, 24964743, 34648132]; TMPRSS6 [PMID 19820698, 19820699]; TNF [PMID 7532385, 16513158, 16793930, 19306086, 22345571, 23896426]; TRPM7 [PMID 23896426, 30770447, 32080757]; TRPV5 [PMID 23896426, 23968883]; TRPV6 [PMID 21146870, 23896426, 23968883].
HBA2 is affected by (-)-epigallocatechin 3-gallate [PMID 31195006]; 17beta-estradiol [PMID 17404688]; 4-(N-nitrosomethylamino)-1-(3-pyridyl)butan-1-one [PMID 20146248]; 5-fluorouracil; Copper [PMID 24690739]; DDE; FREE Fe; Glucose [PMID 26163454]; Iron; Licochalcone B [PMID 33647349]; N(alpha)-methyl-L-tryptophan [PMID 31054353]; N-methyl-N-nitrosourea [PMID 15655799]; N-nitrosodiethylamine [PMID 21527772]; Resveratrol [PMID 24526417]; Selenium [PMID 19244175]; Vitamin E [PMID 1991440, 19244175]; Zinc deficiency; aldehyde [PMID 25014914]; antimycin A [PMID 33512557]; benzo[a]pyrene [PMID 20146248, 27901495]; biotin [PMID 17684468]; bis(2-ethylhexyl) phthalate [PMID 31163220]; butanal [PMID 26079696]; cadmium atom; capecitabine [PMID 36183961].
HBA2 is affected by cetilistat [PMID 19461584]; chromium atom [PMID 14658419, 17684468]; cisplatin [PMID 21603599]; cyanocob(III)alamin [PMID 2299304]; deguelin [PMID 33512557]; disulfiram [PMID 24690739]; doxorubicin [PMID 29803840]; flucloxacillin; folic acid [PMID 21867686]; hydralazine [PMID 17183730]; ivermectin [PMID 32959892]; menadione [PMID 20044591]; methyl methanesulfonate [PMID 15655799]; methylmercury chloride [PMID 28001369]; nickel atom; orlistat [PMID 19207292, 19461584]; paracetamol [PMID 26690555]; pentanal [PMID 26079696]; perfluorooctanoic acid [PMID 26879310]; picolinic acid [PMID 22944053]; picoxystrobin [PMID 33512557]; progesterone [PMID 17404688]; propanal [PMID 26079696]; pyrimidifen [PMID 33512557]; quercetin [PMID 19207037].
HBA2 is affected by silicon dioxide [PMID 25895662]; sodium arsenite [PMID 33939924]; tebuconazole [PMID 30458266]; tebufenpyrad [PMID 33512557]; tris(picolinato)chromium [PMID 17684468]; urethane [PMID 28818685]; valproic acid [PMID 17183730, 28001369].
HBA2 is in a complex with AHSP; CAPRIN1.